Enzyme: IMP-specific 5'-nucleotidase
EC 3.1.3.99
Class: Hydrolases > Acting on ester bonds > Phosphoric-monoester hydrolases
Systematic name: inosine 5'-phosphate phosphohydrolase
Also called: ISN1 (gene name)

Reaction
* IMP + H2O = inosine + phosphate

Reactions in KEGG
* IMP + H2O <=> Inosine + Orthophosphate (R01126)

Substrates
* IMP; H2O

Products
* inosine; phosphate

Pathways
* Purine metabolism (map00230)
* Metabolic pathways (map01100)

Comment
* The enzyme, isolated from the yeast Saccharomyces cerevisiae, is highly specific for inosine 5'-phosphate, and has no detectable activity with other purine and pyrimidine nucleotides. Requires divalent metals, such as Mg2+, Co2+ or Mn2+.

Orthologs
* IMP and pyridine-specific 5'-nucleotidase (ISN1, K18550): budding yeast ISN1

History
* EC 3.1.3.99 created 2016

References
* Itoh R. Purification and some properties of an IMP-specific 5'-nucleotidase from yeast. Biochem J 298 Pt 3:593-8 (1994) PMID:8141771
* Itoh R et al. The yeast ISN1 (YOR155c) gene encodes a new type of IMP-specific 5'-nucleotidase. BMC Biochem 4:4 (2003) PMID:12735798
